Regulated entity: DTX1
Type: protein
Organism: Homo sapiens
Identifier: Q86Y01
Protein name: E3 ubiquitin-protein ligase DTX1

Curated causal relations that act on it:
Ub:E2 (complex: E2 conjugating enzyme, Ubiquitin) up-regulates the activity of DTX1 by ubiquitination.
  Evidence (PMID 34199813; Homo sapiens): The ubiquitination process is mediated sequentially by three classes of enzymes consisting of a Ub-activating enzyme E1, a Ub-conjugating enzyme E2, and a Ub ligase E3. Ub is first activated by E1 in an adenosine 5′-triphosphate (ATP)-dependent manner t

HES1 (Transcription factor HES-1) represses the expression of DTX1 by transcriptional regulation (indirect).
  Evidence (PMID 20208568; Homo sapiens, osteosarcoma cell): The notch target gene hes1 causes transcriptional inhibition of deltex1 by directly binding to the promoter of deltex1.

ITCH (E3 ubiquitin-protein ligase Itchy homolog) down-regulates DTX1 by ubiquitination.
  Evidence (PMID 17028573; Homo sapiens): Itch/aip4 mediates deltex degradation through the formation of k29-linked polyubiquitin chains.